Caption: Representative energy diagrams of charge recombination in WT and ΔmenBPSI. The doubled arrow solid lines represent pseudo equilibrium based on ΔG between cofactors and the dashed line represents the pathway and experimentally determined lifetimes for charge recombination in (A) WT and (B) ΔmenB PSI. The red arrow shows that forward electron transfer between A1 and FA/FB remains thermodynamically favorable. The single arrow line between A1 and P700 is not to scale
Paper: A variant of the MenB strain of Synechocystis sp. PCC 6803 disrupts a stress response pathway allowing DMPBQ to occupy the A1 sites of photosystem I. Brandon P. Russell, et al. J Biol Chem. 2025 Dec;301(12). PMC12732320, F7
Pathway figure: Representative energy diagrams of charge recombination in WT and ΔmenBPSI
